Pathway: glycolysis
Organism: Dehalococcoides mccartyi (strain CBDB1)

Class: Carbohydrate degradation

Sub-pathway: D-glyceraldehyde 3-phosphate from glycerone phosphate
Step 1 of 1: Triosephosphate isomerase, gene tpiA (cbdbA717), UniProt Q3ZXC5, EC 5.3.1.1
  D-glyceraldehyde 3-phosphate = dihydroxyacetone phosphate [RHEA:18585]
  Location: Cytoplasm
  Evidence for the pathway: by sequence model

Sub-pathway: pyruvate from D-glyceraldehyde 3-phosphate
Step 4 of 5: Enolase, gene eno (cbdbA573), UniProt Q3ZX11, EC 4.2.1.11
  (2R)-2-phosphoglycerate = phosphoenolpyruvate + H2O [RHEA:10164]
  Cofactors: Mg(2+)
  Location: Cytoplasm. Secreted. Cell surface
  Evidence for the pathway: by sequence model
